Type: protein
Organism: Homo sapiens

Targets:
1. [this protein] is a component of Endoplasmic reticulum membrane complex, EMC8 variant (complex). PMID 32439656
2. [this protein] is a component of Endoplasmic reticulum membrane complex- EMC9 variant (complex). PMID 32439656

Regulator: EMC6
Identifier: Q9BV81
Protein name: ER membrane protein complex subunit 6